Egr1 (MGI:MGI:95295)
GO-CAM causal activity model. Organism: Mus musculus.

Annotated activities:
- Egr1 has DNA binding [direct assay: PMID 18323529]
- Egr1 acts causally upstream of or within BMP signaling pathway [direct assay: PMID 8769660]
- Egr1 acts causally upstream of or within skeletal muscle cell differentiation [mutant phenotype: PMID 22147266]
- Egr1 acts causally upstream of or within regulation of transcription by RNA polymerase II (part of cellular response to hypoxia; occurs in aortic endothelial cell) [direct assay: PMID 18323529]
- Egr1 acts causally upstream of or within positive regulation of DNA-templated transcription [mutant phenotype: PMID 17202132]
- Egr1 acts causally upstream of or within regulation of DNA-templated transcription [mutant phenotype: PMID 12165491]
- Egr1 acts causally upstream of or within negative regulation of transcription by RNA polymerase II [direct assay: PMID 16033766]
- Egr1 acts causally upstream of or within obsolete cellular response to organic substance [direct assay: PMID 21357543]
- Egr1 acts causally upstream of or within regulation of apoptotic process [mutant phenotype: PMID 23277542]
- Egr1 acts causally upstream of or within T cell differentiation [mutant phenotype: PMID 12165491]
Other statements:
- Egr1 (located in nucleus) [direct assay: PMID 18323529]